yfhQ-fabL-sspE
Bacillus subtilis 168, DBTBS 4.1

Genes; Synonyms; Direction; Genome position; function, COG ID and conserved groups, where given
yfhQ; +; 935656..936765; COG1194L
fabL; ygaA; +; 937079..937831; COG1028IQR; fabL-BAC
sspE; +; 937900..938154
Operon evidence: Northern blotting (2.6 kb transcript)
Reference: Hackett RH & Setlow P (1987), Yamamoto H, et al. (1999), BSORF
Comments: The gene yfhS is located between yfhQ and fabL on the opposite DNA strand. Internal promoter in front of sspE, leading to a 0.3 kb transcript. The two internal promoters in front of fabL result in a 1.5 kb and a 1.3 kb transcript. The readthrough terminator downstream of yfhQ leads to a 1.2 kb transcript.
Binding factor
Regulation; Location; Absolute position; Binding seq.(cis-element); Experimental evidence
unknown; Promoter; -36:+6; 935546..935587; CTTTTTCTTTATTACTATTTAATGTAACATATTATCGTACTG
Yamamoto H, et al. (1999): NB PE
YfhP; Negative; ND; ND; ND
Yamamoto H, et al. (1999): PE RG (during exponential growth)
SigA; Promoter; -43:+5; 936596..936643; ACCTGGTATGGAATATTTCAGTGTTTTTCGGTAAAGTAAAACAAGTGT
Yamamoto H, et al. (1999): NB PE
SigA; Promoter; -39:+6; 936868..936912; TTGATTGGCCTTCTTCGTTCAAATAAGGCATAATTTGCTGAAAGG
Yamamoto H, et al. (1999): NB PE
unknown; Promoter; -42:+6; 936796..936843; CGTGGCTGTAGTCCGCTTCATTGCGCTTCATTCCGCCGCGCGCTTCAA
Yamamoto H, et al. (1999): NB PE
RsfA; Positive; ND; ND; ND
Juan Wu L, et al. (2000): RG DB
SigG; Promoter; -40:+10; 937845..937894; AGAGGAATAGCTATACGATCACCTGCACATTCTAATGACCGTGGAGGTGA
Fajardo-Cavazos P, et al. (1991): PE, promoter mutations, RG Nicholson WL, et al. (1989): PE, nuclease protection, RO Sun DX, et al. (1989): RO, nuclease protection, SDS-PAGE, RG, RNAP purification, in-vitro transcription
SpoVT; Negative; ND; ND; ND
Bagyan I, et al. (1996): DB
Terminator sequence; Absolute position; Position from stop codon; Free energy [kcal/mol]
Downstream of
AAAAAGCACTTCATCTTCGGGTGGAAGTGCTTTTTTCTGTTTGAA >>>>>>>>>> <<<<<<<<<<<
sspE
TGGCAGGAGAAGCAGCCGCCATCTCGGCTGCTCCGTAAACCATTCTTAAT >>>>>>>>>>>>> <<<<<<<<<<
yfhQ
